# VAX1 (ventral anterior homeobox 1)

Organism: Homo sapiens
Source: CollecTRI2
Regulator class: DNA-binding transcription factor
Content: signed links from curated resources and from text mining of abstracts (ExTRI2); counts in brackets are statements of an increase or a decrease

Activated targets (2):
- GNRH1 (gonadotropin releasing hormone 1): ExTRI2 (13 up, 1 down); PMID 28164172, 28890143, 27013679, 31705443, 25060364
- VIP (vasoactive intestinal peptide): ExTRI2 (3 up, 0 down); PMID 8265855, 38205198

Repressed targets (3):
- PAX6 (paired box 6): ExTRI2, GEREDB (0 up, 3 down); PMID 10601036
- KISS1 (KiSS-1 metastasis suppressor): ExTRI2 (2 up, 1 down); PMID 34098016
- GSX2 (GS homeobox 2): ExTRI2 (0 up, 3 down); PMID 33821423

Targets with no sign in the literature, given a positive sign by the database's default rules (5):
- BMAL1 (basic helix-loop-helix ARNT like 1): ExTRI2; PMID 38205198
- EPHB1 (EPH receptor B1): ExTRI2; PMID 22183394
- EPHB2 (EPH receptor B2): ExTRI2; PMID 22183394
- EPHB3 (EPH receptor B3): ExTRI2; PMID 22183394
- PER2 (period circadian regulator 2): ExTRI2; PMID 38205198
